tRNA pseudouridine(13) synthase
Rhea reaction RHEA:42540

Enzyme classification: EC 5.4.99.27, tRNA pseudouridine(13) synthase
Equation: uridine(13) in tRNA = pseudouridine(13) in tRNA
Left side:
- uridine(13) in tRNA: GENERIC:10105; reactive part UMP residue (CHEBI:65315, position 13)
Right side:
- pseudouridine(13) in tRNA: GENERIC:10106; reactive part psi-uridine residue (CHEBI:65314, position 13)
Reaction SMILES (left to right): *O[C@H]1[C@@H](O)[C@H](N2C=CC(=O)NC2=O)O[C@@H]1COP(*)(=O)[O-]>>*O[C@H]1[C@@H](O)[C@H](C2=CNC(=O)NC2=O)O[C@@H]1COP(*)(=O)[O-]
Status: approved, chemically balanced.
Gene Ontology function: GO:0160150 tRNA pseudouridine(13) synthase activity
Cross-references: EcoCyc RXN-11841; MetaCyc RXN-11841
Specific form of: a uridine in tRNA = a pseudouridine in tRNA (RHEA:54572)

Enzymes curated in Swiss-Prot (197 proteins, 195 organisms):
- Escherichia coli (strain K12): truD, tRNA pseudouridine synthase D (Q57261; experimental; PMID:12756329, PMID:19664587)
- Homo sapiens (Human): PUS7, Pseudouridylate synthase 7 homolog (Q96PZ0; experimental; PMID:34718722)
- Saccharomyces cerevisiae (strain ATCC 204508 / S288c) (Baker's yeast): PUS7, Multisubstrate pseudouridine synthase 7 (Q08647; experimental; PMID:14561887, PMID:25219674, PMID:35058356)
- Actinobacillus succinogenes (strain ATCC 55618 / DSM 22257 / CCUG 43843 / 130Z): truD, tRNA pseudouridine synthase D (A6VR02; by sequence model)
- Aeromonas hydrophila subsp. hydrophila (strain ATCC 7966 / DSM 30187 / BCRC 13018 / CCUG 14551 / JCM 1027 / KCTC 2358 / NCIMB 9240 / NCTC 8049): truD, tRNA pseudouridine synthase D (A0KGH7; by sequence model)
- Aeromonas salmonicida (strain A449): truD, tRNA pseudouridine synthase D (A4SRB7; by sequence model)
- Aliivibrio fischeri (strain ATCC 700601 / ES114) (Vibrio fischeri): truD, tRNA pseudouridine synthase D (Q5E330; by sequence model)
- Aliivibrio fischeri (strain MJ11) (Vibrio fischeri): truD, tRNA pseudouridine synthase D (B5FAF5; by sequence model)
- Aliivibrio salmonicida (strain LFI1238) (Vibrio salmonicida (strain LFI1238)): truD, tRNA pseudouridine synthase D (B6EKL4; by sequence model)
- Anaeromyxobacter dehalogenans (strain 2CP-C): truD, tRNA pseudouridine synthase D (Q2IFQ4; by sequence model)
- Anaeromyxobacter dehalogenans (strain ATCC BAA-258 / DSM 21875 / 2CP-1): truD, tRNA pseudouridine synthase D (B8J7C8; by sequence model)
- Anaeromyxobacter sp. (strain Fw109-5): truD, tRNA pseudouridine synthase D (A7HGV2; by sequence model)
- Aquifex aeolicus (strain VF5): truD, tRNA pseudouridine synthase D (O67616; by sequence model)
- Archaeoglobus fulgidus (strain ATCC 49558 / DSM 4304 / JCM 9628 / NBRC 100126 / VC-16): truD, Probable tRNA pseudouridine synthase D (O28596; by sequence model)
- Azotobacter vinelandii (strain DJ / ATCC BAA-1303): truD, tRNA pseudouridine synthase D (C1DSR9; by sequence model)
- Bos taurus (Bovine): PUS7, Pseudouridylate synthase 7 homolog (Q08DI8; by similarity)
- Campylobacter jejuni (strain RM1221): truD, tRNA pseudouridine synthase D (Q5HSX3; by sequence model)
- Campylobacter jejuni subsp. doylei (strain ATCC BAA-1458 / RM4099 / 269.97): truD, tRNA pseudouridine synthase D (A7H5G6; by sequence model)
- Campylobacter jejuni subsp. jejuni serotype O:2 (strain ATCC 700819 / NCTC 11168): truD, tRNA pseudouridine synthase D (Q9PMK3; by sequence model)
- Campylobacter jejuni subsp. jejuni serotype O:23/36 (strain 81-176): truD, tRNA pseudouridine synthase D (A1W165; by sequence model)
- Campylobacter jejuni subsp. jejuni serotype O:6 (strain 81116 / NCTC 11828): truD, tRNA pseudouridine synthase D (A8FNC4; by sequence model)
- Cellvibrio japonicus (strain Ueda107) (Pseudomonas fluorescens subsp. cellulosa): truD, tRNA pseudouridine synthase D (B3PJA9; by sequence model)
- Chromohalobacter israelensis (strain ATCC BAA-138 / DSM 3043 / CIP 106854 / NCIMB 13768 / 1H11) (Chromohalobacter salexigens): truD, tRNA pseudouridine synthase D (Q1QU75; by sequence model)
- Citrobacter koseri (strain ATCC BAA-895 / CDC 4225-83 / SGSC4696): truD, tRNA pseudouridine synthase D (A8ANV9; by sequence model)
- Colwellia psychrerythraea (strain 34H / ATCC BAA-681) (Vibrio psychroerythus): truD, tRNA pseudouridine synthase D (Q487E7; by sequence model)
- Cronobacter sakazakii (strain ATCC BAA-894) (Enterobacter sakazakii): truD, tRNA pseudouridine synthase D (A7MJ59; by sequence model)
- Deinococcus radiodurans (strain ATCC 13939 / DSM 20539 / JCM 16871 / CCUG 27074 / LMG 4051 / NBRC 15346 / NCIMB 9279 / VKM B-1422 / R1): truD, tRNA pseudouridine synthase D (Q9RSX8; by sequence model)
- Ectopseudomonas mendocina (strain ymp) (Pseudomonas mendocina): truD, tRNA pseudouridine synthase D (A4XWR3; by sequence model)
- Edwardsiella ictaluri (strain 93-146): truD, tRNA pseudouridine synthase D (C5BGI9; by sequence model)
- Enterobacter sp. (strain 638): truD, tRNA pseudouridine synthase D (A4WDV0; by sequence model)
- Erwinia tasmaniensis (strain DSM 17950 / CFBP 7177 / CIP 109463 / NCPPB 4357 / Et1/99): truD, tRNA pseudouridine synthase D (B2VFZ5; by sequence model)
- Escherichia coli (strain 55989 / EAEC): truD, tRNA pseudouridine synthase D (B7LEG3; by sequence model)
- Escherichia coli (strain ATCC 8739 / DSM 1576 / NBRC 3972 / NCIMB 8545 / WDCM 00012 / Crooks): truD, tRNA pseudouridine synthase D (B1IUT4; by sequence model)
- Escherichia coli (strain K12 / DH10B): truD, tRNA pseudouridine synthase D (B1XCS1; by sequence model)
- Escherichia coli (strain K12 / MC4100 / BW2952): truD, tRNA pseudouridine synthase D (C4ZZP9; by sequence model)
- Escherichia coli (strain SE11): truD, tRNA pseudouridine synthase D (B6I6D5; by sequence model)
- Escherichia coli (strain SMS-3-5 / SECEC): truD, tRNA pseudouridine synthase D (B1LQ65; by sequence model)
- Escherichia coli (strain UTI89 / UPEC): truD, tRNA pseudouridine synthase D (Q1R7U6; by sequence model)
- Escherichia coli O127:H6 (strain E2348/69 / EPEC): truD, tRNA pseudouridine synthase D (B7UHG4; by sequence model)
- Escherichia coli O139:H28 (strain E24377A / ETEC): truD, tRNA pseudouridine synthase D (A7ZQI9; by sequence model)
- Escherichia coli O157:H7: truD, tRNA pseudouridine synthase D (Q8X7Y6; by sequence model)
- Escherichia coli O157:H7 (strain EC4115 / EHEC): truD, tRNA pseudouridine synthase D (B5Z3A7; by sequence model)
- Escherichia coli O17:K52:H18 (strain UMN026 / ExPEC): truD, tRNA pseudouridine synthase D (B7N6X5; by sequence model)
- Escherichia coli O1:K1 / APEC: truD, tRNA pseudouridine synthase D (A1AET9; by sequence model)
- Escherichia coli O45:K1 (strain S88 / ExPEC): truD, tRNA pseudouridine synthase D (B7MKL9; by sequence model)
- Escherichia coli O6:H1 (strain CFT073 / ATCC 700928 / UPEC): truD, tRNA pseudouridine synthase D (Q8FEJ7; by sequence model)
- Escherichia coli O6:K15:H31 (strain 536 / UPEC): truD, tRNA pseudouridine synthase D (Q0TEB3; by sequence model)
- Escherichia coli O7:K1 (strain IAI39 / ExPEC): truD, tRNA pseudouridine synthase D (B7NT89; by sequence model)
- Escherichia coli O8 (strain IAI1): truD, tRNA pseudouridine synthase D (B7LXF7; by sequence model)
- Escherichia coli O81 (strain ED1a): truD, tRNA pseudouridine synthase D (B7MZ46; by sequence model)
- Escherichia coli O9:H4 (strain HS): truD, tRNA pseudouridine synthase D (A8A3M4; by sequence model)
- Escherichia fergusonii (strain ATCC 35469 / DSM 13698 / CCUG 18766 / IAM 14443 / JCM 21226 / LMG 7866 / NBRC 102419 / NCTC 12128 / CDC 0568-73): truD, tRNA pseudouridine synthase D (B7LWL0; by sequence model)
- Geobacter metallireducens (strain ATCC 53774 / DSM 7210 / GS-15): truD, tRNA pseudouridine synthase D (Q39R76; by sequence model)
- Geobacter sp. (strain M21): truD, tRNA pseudouridine synthase D (C6E4K4; by sequence model)
- Geobacter sulfurreducens (strain ATCC 51573 / DSM 12127 / PCA): truD, tRNA pseudouridine synthase D (P60347; by sequence model)
- Geotalea daltonii (strain DSM 22248 / JCM 15807 / FRC-32) (Geobacter daltonii): truD, tRNA pseudouridine synthase D (B9M644; by sequence model)
- Haemophilus influenzae (strain 86-028NP): truD, tRNA pseudouridine synthase D (Q4QML9; by sequence model)
- Haemophilus influenzae (strain ATCC 51907 / DSM 11121 / KW20 / Rd): truD, tRNA pseudouridine synthase D (P44039; by sequence model)
- Haemophilus influenzae (strain PittEE): truD, tRNA pseudouridine synthase D (A5UE25; by sequence model)
- Haloarcula marismortui (strain ATCC 43049 / DSM 3752 / JCM 8966 / VKM B-1809) (Halobacterium marismortui): truD, Probable tRNA pseudouridine synthase D (Q5V1E6; by sequence model)
- Halobacterium salinarum (strain ATCC 29341 / DSM 671 / R1): truD, Probable tRNA pseudouridine synthase D (B0R2Y4; by sequence model)
- Halobacterium salinarum (strain ATCC 700922 / JCM 11081 / NRC-1) (Halobacterium halobium): truD, Probable tRNA pseudouridine synthase D (Q9HSG5; by sequence model)
- Helicobacter acinonychis (strain Sheeba): truD, tRNA pseudouridine synthase D (Q17WX3; by sequence model)
- Helicobacter hepaticus (strain ATCC 51449 / 3B1): truD, tRNA pseudouridine synthase D (P59892; by sequence model)
- Helicobacter pylori (strain ATCC 700392 / 26695) (Campylobacter pylori): truD, tRNA pseudouridine synthase D (P55985; by sequence model)
- Helicobacter pylori (strain DSM 105292 / G27): truD, tRNA pseudouridine synthase D (B5Z7T0; by sequence model)
- Helicobacter pylori (strain HPAG1): truD, tRNA pseudouridine synthase D (Q1CSU8; by sequence model)
- Helicobacter pylori (strain J99 / ATCC 700824) (Campylobacter pylori J99): truD, tRNA pseudouridine synthase D (Q9ZKS5; by sequence model)
- Helicobacter pylori (strain P12): truD, tRNA pseudouridine synthase D (B6JME7; by sequence model)
- Helicobacter pylori (strain Shi470): truD, tRNA pseudouridine synthase D (B2UU74; by sequence model)
- Histophilus somni (strain 129Pt) (Haemophilus somnus): truD, tRNA pseudouridine synthase D (Q0I5H8; by sequence model)
- Histophilus somni (strain 2336) (Haemophilus somnus): truD, tRNA pseudouridine synthase D (B0URU7; by sequence model)
- Hydrogenovibrio crunogenus (strain DSM 25203 / XCL-2) (Thiomicrospira crunogena): truD, tRNA pseudouridine synthase D (Q31J61; by sequence model)
- Idiomarina loihiensis (strain ATCC BAA-735 / DSM 15497 / L2-TR): truD, tRNA pseudouridine synthase D (Q5QUC5; by sequence model)
- Klebsiella pneumoniae subsp. pneumoniae (strain ATCC 700721 / MGH 78578): truD, tRNA pseudouridine synthase D (A6TD37; by sequence model)
- Klebsiella variicola (strain 342) (Klebsiella pneumoniae): truD, tRNA pseudouridine synthase D (B5XV36; by sequence model)
- Legionella pneumophila (strain Corby): truD, tRNA pseudouridine synthase D (A5ICB9; by sequence model)
- Legionella pneumophila (strain Lens): truD, tRNA pseudouridine synthase D (Q5WWQ2; by sequence model)
- Legionella pneumophila (strain Paris): truD, tRNA pseudouridine synthase D (Q5X4T2; by sequence model)
- Legionella pneumophila subsp. pneumophila (strain Philadelphia 1 / ATCC 33152 / DSM 7513): truD, tRNA pseudouridine synthase D (Q5ZV19; by sequence model)
- Leptospira interrogans serogroup Icterohaemorrhagiae serovar Lai (strain 56601): truD, tRNA pseudouridine synthase D (Q8F8N2; by sequence model)
- Leptospira interrogans serogroup Icterohaemorrhagiae serovar copenhageni (strain Fiocruz L1-130): truD, tRNA pseudouridine synthase D (Q72N01; by sequence model)
- Mannheimia succiniciproducens (strain KCTC 0769BP / MBEL55E): truD, tRNA pseudouridine synthase D (Q65Q80; by sequence model)
- Marinobacter nauticus (strain ATCC 700491 / DSM 11845 / VT8) (Marinobacter aquaeolei): truD, tRNA pseudouridine synthase D (A1TZ52; by sequence model)
- Methanocaldococcus jannaschii (strain ATCC 43067 / DSM 2661 / JAL-1 / JCM 10045 / NBRC 100440) (Methanococcus jannaschii): truD1, Probable tRNA pseudouridine synthase D 1 (Q58008; by sequence model); truD2, Probable tRNA pseudouridine synthase D 2 (Q58759; by sequence model)
- Methanococcoides burtonii (strain DSM 6242 / NBRC 107633 / OCM 468 / ACE-M): truD, Probable tRNA pseudouridine synthase D (Q12WH6; by sequence model)
- Methanococcus aeolicus (strain ATCC BAA-1280 / DSM 17508 / OCM 812 / Nankai-3): truD, Probable tRNA pseudouridine synthase D (A6UV17; by sequence model)
- Methanococcus maripaludis (strain C5 / ATCC BAA-1333): truD, Probable tRNA pseudouridine synthase D (A4FYL2; by sequence model)
- Methanococcus maripaludis (strain DSM 14266 / JCM 13030 / NBRC 101832 / S2 / LL): truD2, Probable tRNA pseudouridine synthase D 2 (Q6LZL0; by sequence model); truD1, Probable tRNA pseudouridine synthase D 1 (Q6M1A3)
- Methanococcus vannielii (strain ATCC 35089 / DSM 1224 / JCM 13029 / OCM 148 / SB): truD, Probable tRNA pseudouridine synthase D (A6USB0; by sequence model)
- Methanopyrus kandleri (strain AV19 / DSM 6324 / JCM 9639 / NBRC 100938): truD, Probable tRNA pseudouridine synthase D (Q8TXJ7; by sequence model)
- Methanosarcina acetivorans (strain ATCC 35395 / DSM 2834 / JCM 12185 / C2A): truD, Probable tRNA pseudouridine synthase D (Q8TKX2; by sequence model)
- Methanosarcina barkeri (strain Fusaro / DSM 804): truD, Probable tRNA pseudouridine synthase D (Q466V2; by sequence model)
- Methanosarcina mazei (strain ATCC BAA-159 / DSM 3647 / Goe1 / Go1 / JCM 11833 / OCM 88) (Methanosarcina frisia): truD, Probable tRNA pseudouridine synthase D (Q8Q0M2; by sequence model)
- Methanothermobacter thermautotrophicus (strain ATCC 29096 / DSM 1053 / JCM 10044 / NBRC 100330 / Delta H) (Methanobacterium thermoautotrophicum): truD, Probable tRNA pseudouridine synthase D (O27572; by sequence model)
- Methylococcus capsulatus (strain ATCC 33009 / NCIMB 11132 / Bath): truD, tRNA pseudouridine synthase D (Q604M0; by sequence model)
- Mus musculus (Mouse): Pus7, Pseudouridylate synthase 7 homolog (Q91VU7; by similarity)
- Nanoarchaeum equitans (strain Kin4-M): truD, Probable tRNA pseudouridine synthase D (P60348; by sequence model)
- Natronomonas pharaonis (strain ATCC 35678 / DSM 2160 / CIP 103997 / JCM 8858 / NBRC 14720 / NCIMB 2260 / Gabara) (Halobacterium pharaonis): truD, Probable tRNA pseudouridine synthase D (Q3IMF3; by sequence model)
- Nitratiruptor sp. (strain SB155-2): truD, tRNA pseudouridine synthase D (A6Q2U7; by sequence model)
- Nitrosococcus oceani (strain ATCC 19707 / BCRC 17464 / JCM 30415 / NCIMB 11848 / C-107): truD, tRNA pseudouridine synthase D (Q3JCS7; by sequence model)
- Pasteurella multocida (strain Pm70): truD, tRNA pseudouridine synthase D (Q9CKK4; by sequence model)
- Pectobacterium atrosepticum (strain SCRI 1043 / ATCC BAA-672) (Erwinia carotovora subsp. atroseptica): truD, tRNA pseudouridine synthase D (Q6D1B5; by sequence model)
- Pectobacterium carotovorum subsp. carotovorum (strain PC1): truD, tRNA pseudouridine synthase D (C6DDG0; by sequence model)
- Photobacterium profundum (strain SS9): truD, tRNA pseudouridine synthase D (Q6LMT5; by sequence model)
- Photorhabdus laumondii subsp. laumondii (strain DSM 15139 / CIP 105565 / TT01) (Photorhabdus luminescens subsp. laumondii): truD, tRNA pseudouridine synthase D (Q7N8K5; by sequence model)
- Picrophilus torridus (strain ATCC 700027 / DSM 9790 / JCM 10055 / NBRC 100828 / KAW 2/3): truD, Probable tRNA pseudouridine synthase D (Q6L1R2; by sequence model)
- Proteus mirabilis (strain HI4320): truD, tRNA pseudouridine synthase D (B4F225; by sequence model)
- Pseudoalteromonas atlantica (strain T6c / ATCC BAA-1087): truD, tRNA pseudouridine synthase D (Q15P29; by sequence model)
- Pseudoalteromonas translucida (strain TAC 125): truD, tRNA pseudouridine synthase D (Q3IDQ4; by sequence model)
- Pseudomonas aeruginosa (strain ATCC 15692 / DSM 22644 / CIP 104116 / JCM 14847 / LMG 12228 / 1C / PRS 101 / PAO1): truD, tRNA pseudouridine synthase D (Q9HY04; by sequence model)
- Pseudomonas aeruginosa (strain LESB58): truD, tRNA pseudouridine synthase D (B7V8C2; by sequence model)
- Pseudomonas aeruginosa (strain UCBPP-PA14): truD, tRNA pseudouridine synthase D (Q02R98; by sequence model)
- Pseudomonas entomophila (strain DSM 28517 / CCUG 61470 / CECT 7985 / L48): truD, tRNA pseudouridine synthase D (Q1I653; by sequence model)
- Pseudomonas fluorescens (strain ATCC BAA-477 / NRRL B-23932 / Pf-5): truD, tRNA pseudouridine synthase D (Q4KHE9; by sequence model)
- Pseudomonas fluorescens (strain Pf0-1): truD, tRNA pseudouridine synthase D (Q3KH85; by sequence model)
- Pseudomonas fluorescens (strain SBW25): truD, tRNA pseudouridine synthase D (C3K704; by sequence model)
- Pseudomonas paraeruginosa (strain DSM 24068 / PA7) (Pseudomonas aeruginosa (strain PA7)): truD, tRNA pseudouridine synthase D (A6V1G2; by sequence model)
- Pseudomonas putida (strain ATCC 47054 / DSM 6125 / CFBP 8728 / NCIMB 11950 / KT2440): truD, tRNA pseudouridine synthase D (Q88MF2; by sequence model)
- Pseudomonas putida (strain ATCC 700007 / DSM 6899 / JCM 31910 / BCRC 17059 / LMG 24140 / F1): truD, tRNA pseudouridine synthase D (A5W822; by sequence model)
- Pseudomonas putida (strain GB-1): truD, tRNA pseudouridine synthase D (B0KSC6; by sequence model)
- Pseudomonas putida (strain W619): truD, tRNA pseudouridine synthase D (B1JB31; by sequence model)
- Pseudomonas savastanoi pv. phaseolicola (strain 1448A / Race 6) (Pseudomonas syringae pv. phaseolicola (strain 1448A / Race 6)): truD, tRNA pseudouridine synthase D (Q48F86; by sequence model)
- Pseudomonas syringae pv. syringae (strain B728a): truD, tRNA pseudouridine synthase D (Q4ZWQ1; by sequence model)
- Pseudomonas syringae pv. tomato (strain ATCC BAA-871 / DC3000): truD, tRNA pseudouridine synthase D (Q886L6; by sequence model)
- Psychrobacter arcticus (strain DSM 17307 / VKM B-2377 / 273-4): truD, tRNA pseudouridine synthase D (Q4FR14; by sequence model)
- Pyrobaculum aerophilum (strain ATCC 51768 / DSM 7523 / JCM 9630 / CIP 104966 / NBRC 100827 / IM2): truD, Probable tRNA pseudouridine synthase D (Q8ZTR2; by sequence model)
- Pyrobaculum arsenaticum (strain DSM 13514 / JCM 11321 / PZ6): truD, Probable tRNA pseudouridine synthase D (A4WLG8; by sequence model)
- Pyrobaculum islandicum (strain DSM 4184 / JCM 9189 / GEO3): truD, Probable tRNA pseudouridine synthase D (A1RRV7; by sequence model)
- Pyrobaculum neutrophilum (strain DSM 2338 / JCM 9278 / NBRC 100436 / V24Sta) (Thermoproteus neutrophilus): truD, Probable tRNA pseudouridine synthase D (B1Y9W7; by sequence model)
- Pyrococcus abyssi (strain GE5 / Orsay): truD, Probable tRNA pseudouridine synthase D (Q9V107; by sequence model)
- Pyrococcus furiosus (strain ATCC 43587 / DSM 3638 / JCM 8422 / Vc1): truD, Probable tRNA pseudouridine synthase D (Q8U0N1; by sequence model)
- Pyrococcus horikoshii (strain ATCC 700860 / DSM 12428 / JCM 9974 / NBRC 100139 / OT-3): truD, Probable tRNA pseudouridine synthase D (O59207; by sequence model)
- Saccharolobus solfataricus (strain ATCC 35092 / DSM 1617 / JCM 11322 / P2) (Sulfolobus solfataricus): truD, Probable tRNA pseudouridine synthase D (Q980V2; by sequence model)
- Salmonella agona (strain SL483): truD, tRNA pseudouridine synthase D (B5F409; by sequence model)
- Salmonella arizonae (strain ATCC BAA-731 / CDC346-86 / RSK2980): truD, tRNA pseudouridine synthase D (A9MF30; by sequence model)
- Salmonella choleraesuis (strain SC-B67): truD, tRNA pseudouridine synthase D (Q57KJ6; by sequence model)
- Salmonella dublin (strain CT_02021853): truD, tRNA pseudouridine synthase D (B5FTS3; by sequence model)
- Salmonella enteritidis PT4 (strain P125109): truD, tRNA pseudouridine synthase D (B5QW16; by sequence model)
- Salmonella gallinarum (strain 287/91 / NCTC 13346): truD, tRNA pseudouridine synthase D (B5RDQ1; by sequence model)
- Salmonella heidelberg (strain SL476): truD, tRNA pseudouridine synthase D (B4TFW5; by sequence model)
- Salmonella newport (strain SL254): truD, tRNA pseudouridine synthase D (B4T455; by sequence model)
- Salmonella paratyphi A (strain AKU_12601): truD, tRNA pseudouridine synthase D (B5BEY2; by sequence model)
- Salmonella paratyphi A (strain ATCC 9150 / SARB42): truD, tRNA pseudouridine synthase D (Q5PEG3; by sequence model)
- Salmonella paratyphi B (strain ATCC BAA-1250 / SPB7): truD, tRNA pseudouridine synthase D (A9N2D1; by sequence model)
- Salmonella paratyphi C (strain RKS4594): truD, tRNA pseudouridine synthase D (C0PXA5; by sequence model)
- Salmonella schwarzengrund (strain CVM19633): truD, tRNA pseudouridine synthase D (B4TTV9; by sequence model)
- Salmonella typhi: truD, tRNA pseudouridine synthase D (Q8Z473; by sequence model)
- Salmonella typhimurium (strain LT2 / SGSC1412 / ATCC 700720): truD, tRNA pseudouridine synthase D (Q8ZMF8; by sequence model)
- Schizosaccharomyces pombe (strain 972 / ATCC 24843) (Fission yeast): pus7, Multisubstrate pseudouridine synthase 7 (O74343; by similarity)
- Serratia proteamaculans (strain 568): truD, tRNA pseudouridine synthase D (A8G9Z4; by sequence model)
- Shewanella oneidensis (strain ATCC 700550 / JCM 31522 / CIP 106686 / LMG 19005 / NCIMB 14063 / MR-1): truD, tRNA pseudouridine synthase D (Q8EBR4; by sequence model)
- Shigella boydii serotype 18 (strain CDC 3083-94 / BS512): truD, tRNA pseudouridine synthase D (B2TZI6; by sequence model)
- Shigella boydii serotype 4 (strain Sb227): truD, tRNA pseudouridine synthase D (Q31XA7; by sequence model)
- Shigella dysenteriae serotype 1 (strain Sd197): truD, tRNA pseudouridine synthase D (Q32CI5; by sequence model)
- Shigella flexneri: truD, tRNA pseudouridine synthase D (Q83QE3; by sequence model)
- Shigella flexneri serotype 5b (strain 8401): truD, tRNA pseudouridine synthase D (Q0T1H6; by sequence model)
- Shigella sonnei (strain Ss046): truD, tRNA pseudouridine synthase D (Q3YYB7; by sequence model)
- Stutzerimonas stutzeri (strain A1501) (Pseudomonas stutzeri): truD, tRNA pseudouridine synthase D (A4VJV1; by sequence model)
- Sulfurimonas denitrificans (strain ATCC 33889 / DSM 1251) (Thiomicrospira denitrificans (strain ATCC 33889 / DSM 1251)): truD, tRNA pseudouridine synthase D (Q30RS1; by sequence model)
- Sulfurisphaera tokodaii (strain DSM 16993 / JCM 10545 / NBRC 100140 / 7) (Sulfolobus tokodaii): truD, Probable tRNA pseudouridine synthase D (Q976I1; by sequence model)
- Syntrophotalea carbinolica (strain DSM 2380 / NBRC 103641 / GraBd1) (Pelobacter carbinolicus): truD, tRNA pseudouridine synthase D (Q3A6I8; by sequence model)
- Thermococcus gammatolerans (strain DSM 15229 / JCM 11827 / EJ3): truD, Probable tRNA pseudouridine synthase D (C5A1W0; by sequence model)
- Thermococcus kodakarensis (strain ATCC BAA-918 / JCM 12380 / KOD1) (Pyrococcus kodakaraensis (strain KOD1)): truD, Probable tRNA pseudouridine synthase D (Q5JDB6; by sequence model)
- Thermococcus onnurineus (strain NA1): truD, Probable tRNA pseudouridine synthase D (B6YTE4; by sequence model)
- Thermococcus sibiricus (strain DSM 12597 / MM 739): truD, Probable tRNA pseudouridine synthase D (C6A1K9; by sequence model)
- Thermoplasma acidophilum (strain ATCC 25905 / DSM 1728 / JCM 9062 / NBRC 15155 / AMRC-C165): truD, Probable tRNA pseudouridine synthase D (Q9HLL3; by sequence model)
- Thermoplasma volcanium (strain ATCC 51530 / DSM 4299 / JCM 9571 / NBRC 15438 / GSS1): truD, Probable tRNA pseudouridine synthase D (Q978K9; by sequence model)
- Thermus thermophilus (strain ATCC 27634 / DSM 579 / HB8): truD, tRNA pseudouridine synthase D (Q5SI49; by sequence model)
- Thermus thermophilus (strain ATCC BAA-163 / DSM 7039 / HB27): truD, tRNA pseudouridine synthase D (Q72IG5; by sequence model)
- Vibrio campbellii (strain ATCC BAA-1116): truD, tRNA pseudouridine synthase D (A7MTT9; by sequence model)
- Vibrio cholerae serotype O1 (strain ATCC 39315 / El Tor Inaba N16961): truD, tRNA pseudouridine synthase D (Q9KUJ0; by sequence model)
- Vibrio cholerae serotype O1 (strain ATCC 39541 / Classical Ogawa 395 / O395): truD, tRNA pseudouridine synthase D (A5F9D8; by sequence model)
- Vibrio cholerae serotype O1 (strain M66-2): truD, tRNA pseudouridine synthase D (C3LS20; by sequence model)
- Vibrio parahaemolyticus serotype O3:K6 (strain RIMD 2210633): truD, tRNA pseudouridine synthase D (Q87LQ4; by sequence model)
- Vibrio vulnificus (strain CMCP6): truD, tRNA pseudouridine synthase D (Q8DC58; by sequence model)
- Vibrio vulnificus (strain YJ016): truD, tRNA pseudouridine synthase D (Q7MHQ6; by sequence model)
- Wolinella succinogenes (strain ATCC 29543 / DSM 1740 / CCUG 13145 / JCM 31913 / LMG 7466 / NCTC 11488 / FDC 602W) (Vibrio succinogenes): truD, tRNA pseudouridine synthase D (P59893; by sequence model)
- Xanthomonas campestris pv. campestris (strain 8004): truD, tRNA pseudouridine synthase D (Q4UTP6; by sequence model)
- Xanthomonas campestris pv. campestris (strain ATCC 33913 / DSM 3586 / NCPPB 528 / LMG 568 / P 25): truD, tRNA pseudouridine synthase D (Q8P9Y9; by sequence model)
- Xanthomonas campestris pv. campestris (strain B100): truD, tRNA pseudouridine synthase D (B0RU01; by sequence model)
- Xanthomonas citri pv. citri (strain 306): truD, tRNA pseudouridine synthase D (Q8PLR6; by sequence model)
- Xanthomonas euvesicatoria pv. vesicatoria (strain 85-10) (Xanthomonas campestris pv. vesicatoria): truD, tRNA pseudouridine synthase D (Q3BUS6; by sequence model)
- Xanthomonas oryzae pv. oryzae (strain KACC10331 / KXO85): truD, tRNA pseudouridine synthase D (Q5GYK8; by sequence model)
- Xanthomonas oryzae pv. oryzae (strain MAFF 311018): truD, tRNA pseudouridine synthase D (Q2P1L2; by sequence model)
- Yersinia enterocolitica serotype O:8 / biotype 1B (strain NCTC 13174 / 8081): truD, tRNA pseudouridine synthase D (A1JJT6; by sequence model)
- Yersinia pestis: truD, tRNA pseudouridine synthase D (Q8ZBP8; by sequence model)
- Yersinia pestis (strain Pestoides F): truD, tRNA pseudouridine synthase D (A4TPZ9; by sequence model)
- Yersinia pestis bv. Antiqua (strain Angola): truD, tRNA pseudouridine synthase D (A9R117; by sequence model)
- Yersinia pestis bv. Antiqua (strain Antiqua): truD, tRNA pseudouridine synthase D (Q1C476; by sequence model)
- Yersinia pestis bv. Antiqua (strain Nepal516): truD, tRNA pseudouridine synthase D (Q1CLR4; by sequence model)
- Yersinia pseudotuberculosis serotype I (strain IP32953): truD, tRNA pseudouridine synthase D (Q66EC1; by sequence model)
- Yersinia pseudotuberculosis serotype IB (strain PB1/+): truD, tRNA pseudouridine synthase D (B2K579; by sequence model)
- Yersinia pseudotuberculosis serotype O:1b (strain IP 31758): truD, tRNA pseudouridine synthase D (A7FLX6; by sequence model)
- Yersinia pseudotuberculosis serotype O:3 (strain YPIII): truD, tRNA pseudouridine synthase D (B1JJF6; by sequence model)

Literature: PMID:14561887, PMID:19114708, PMID:15135053, PMID:19664587, PMID:12756329
